Curated chemical-gene interactions, Comparative Toxicogenomics Database
Organism: Danio rerio

Effects on cell and tissue processes:
- [propiconazole results in increased fatty acid metabolic process] which results in decreased abundance of the compound, in Tissues (PMID 30950260)

Compound: arachidic acid (MeSH C094477)
